Oliveira2022 - GSM Model of the Xylella fastidiosa’s_iMS508 (BioModels MODEL2205020002): Ubiquinone and other terpenoid-quinone biosynthesis
Organism: Xylella fastidiosa
14 reactions and 10 genes.

1. Phylloquinone+NADH+H+<=>Phylloquinol+NAD+ (R03816__cytop), EC 1.6.5.2
   Phylloquinone + NADH + H+ ⇌ Phylloquinol + NAD+  (cytoplasmic)
   Genes: B9J09_RS01080 or B9J09_RS09200
   KEGG R03816

2. L-Tyrosine+2-Oxoglutarate<=>3-(4-Hydroxyphenyl)pyruvate+L-Glutamate (R00734__cytop), EC 2.6.1.57, 2.6.1.5, 2.6.1.1, 2.6.1.9
   2-Oxoglutarate + L-Tyrosine ⇌ 3-(4-Hydroxyphenyl)pyruvate + L-Glutamate  (cytoplasmic)
   Genes: B9J09_RS00150
   KEGG R00734

3. 4-Hydroxybenzoate+Pyruvate<=>Chorismate (R01302__cytop), EC 4.1.3.40
   4-Hydroxybenzoate + Pyruvate ⇌ Chorismate  (cytoplasmic)
   Genes: B9J09_RS10630
   KEGG R01302

4. all-trans-Octaprenyldiphosphate+4-Hydroxybenzoate=>3-Octaprenyl-4-hydroxybenzoate+Diphosphate (R05615__cytop), EC 2.5.1.39
   all-trans-Octaprenyl diphosphate + 4-Hydroxybenzoate → Diphosphate + 3-Octaprenyl-4-hydroxybenzoate  (cytoplasmic)
   Genes: B9J09_RS00270
   KEGG R05615

5. 3-Octaprenyl-4-hydroxybenzoate=>2-Octaprenylphenol+CO2 (R04986__cytop), EC 4.1.1.98
   3-Octaprenyl-4-hydroxybenzoate → 2-Octaprenylphenol + CO2  (cytoplasmic)
   KEGG R04986

6. 2-Octaprenylphenol+Oxygen+NADPH+H+=>2-Octaprenyl-6-hydroxyphenol+NADP++H2O (R04987__cytop), EC 1.14.13.240
   NADPH + Oxygen + 2-Octaprenylphenol + H+ → NADP+ + 2-Octaprenyl-6-hydroxyphenol + H2O  (cytoplasmic)
   Genes: B9J09_RS10325
   KEGG R04987

7. 2-Octaprenyl-6-hydroxyphenol+S-Adenosyl-L-methionine=>2-Octaprenyl-6-methoxyphenol+S-Adenosyl-L-homocysteine (R04988__cytop), EC 2.1.1.222
   2-Octaprenyl-6-hydroxyphenol + S-Adenosyl-L-methionine → 2-Octaprenyl-6-methoxyphenol + S-Adenosyl-L-homocysteine  (cytoplasmic)
   Genes: B9J09_RS02695
   KEGG R04988

8. Demethylmenaquinol+S-Adenosyl-L-methionine<=>Menaquinol+S-Adenosyl-L-homocysteine (R09736__cytop), EC 2.1.1.163
   Demethylmenaquinol + S-Adenosyl-L-methionine ⇌ Menaquinol + S-Adenosyl-L-homocysteine  (cytoplasmic)
   Genes: B9J09_RS07395
   KEGG R09736

9. Menaquinone+H++NADH<=>Menaquinol+NAD+ (R02964__cytop), EC 1.6.5.2
   Menaquinone + NADH + H+ ⇌ Menaquinol + NAD+  (cytoplasmic)
   Genes: B9J09_RS01080 or B9J09_RS09200
   KEGG R02964

10. 2-Octaprenyl-6-methoxyphenol+Oxygen+NADPH=>2-Octaprenyl-6-methoxy-1,4-benzoquinone+NADP++H2O+H+ (R04989__cytop)
   2-Octaprenyl-6-methoxyphenol + Oxygen + NADPH → NADP+ + 2-Octaprenyl-6-methoxy-1,4-benzoquinone + H2O + H+  (cytoplasmic)
   Genes: B9J09_RS10320
   KEGG R04989

11. 2-Octaprenyl-6-methoxy-1,4-benzoquinone+S-Adenosyl-L-methionine=>2-Octaprenyl-3-methyl-6-methoxy-1,4-benzoquinone+S-Adenosyl-L-homocysteine (R04990__cytop), EC 2.1.1.201
   2-Octaprenyl-6-methoxy-1,4-benzoquinone + S-Adenosyl-L-methionine → 2-Octaprenyl-3-methyl-6-methoxy-1,4-benzoquinone + S-Adenosyl-L-homocysteine  (cytoplasmic)
   Genes: B9J09_RS07395
   KEGG R04990

12. 2-Octaprenyl-3-methyl-6-methoxy-1,4-benzoquinone+0.5Oxygen=>2-Octaprenyl-3-methyl-5-hydroxy-6-methoxy-1,4-benzoquinone (R06146__cytop), EC 1.14.99.60
   0.5 Oxygen + 2-Octaprenyl-3-methyl-6-methoxy-1,4-benzoquinone → 2-Octaprenyl-3-methyl-5-hydroxy-6-methoxy-1,4-benzoquinone  (cytoplasmic)
   Genes: coq7
   KEGG R06146

13. 2-Octaprenyl-3-methyl-5-hydroxy-6-methoxy-1,4-benzoquinone+S-Adenosyl-L-methionine=>Ubiquinone-8+S-Adenosyl-L-homocysteine (R05614__cytop), EC 2.1.1.64
   S-Adenosyl-L-methionine + 2-Octaprenyl-3-methyl-5-hydroxy-6-methoxy-1,4-benzoquinone → Ubiquinone-8 + S-Adenosyl-L-homocysteine  (cytoplasmic)
   Genes: B9J09_RS02695
   KEGG R05614

14. 2-Hexaprenyl-6-methoxy-1,4-benzoquinone+S-Adenosyl-L-methionine=>2-Hexaprenyl-3-methyl-6-methoxy-1,4-benzoquinone+S-Adenosyl-L-homocysteine (R04983__cytop), EC 2.1.1.201
   2-Hexaprenyl-6-methoxy-1,4-benzoquinone + S-Adenosyl-L-methionine → 2-Hexaprenyl-3-methyl-6-methoxy-1,4-benzoquinone + S-Adenosyl-L-homocysteine  (cytoplasmic)
   Genes: B9J09_RS07395
   KEGG R04983